EC 6.1.1.21: histidine-tRNA ligase (BRENDA) (part 3 of 3)
Reaction: ATP + L-histidine + tRNAHis = AMP + diphosphate + L-histidyl-tRNAHis

Li, L.; Weinreb, V.; Francklyn, C.; Carter, C.W. Histidyl-tRNA synthetase urzymes: class I and II aminoacyl tRNA synthetase urzymes have comparable catalytic activities for cognate amino acid activation (2011), J. Biol. Chem., 286, 10387-10395.
Organisms: Escherichia coli
Protein: gene hisS
Natural substrates and products: ATP + L-histidine + tRNAHis -> AMP + diphosphate + L-histidyl-tRNAHis
Cofactors: ATP
Metals and ions: Mg2+ (required)
KM: Michaelis-Menten kinetics for the wild-type enzyme and recombinant HisRS active site fragments, HisRS1-HisRS4, overview
Function: evolution (significantly different rate enhancements by four HisRS urzymes demonstrate that amino acid activation provides an experimental metric for recapitulating very early evolutionary events. Catalytic activities of HisRS-1 and HisRS-2 provide complementary support for Rodin-Ohno hypothesis that ancestral class I and II aaRS were encoded on opposite strands of same gene)
Variants: construction of four minimal, active site fragments, urzymes, of Escherichia coli class II HisRS by PCR-based subcloning, the fragments comprise: HisRS1 residues 16-134, HisRS2 residues 10-134, HisRS3 residues 16-134 and 301-320, and HisRS4 residues 10-134 and 301-320. HisRS-3 binds ATP far more tightly and histidine less strongly than native, full-length HisRS or its intact catalytic domain. HisRS-3 urzyme steady-state kinetic parameters differ substantially from those of native full-length HisRS. All urzymes show relative rate enhancements compared to the wild-type enzyme, overview
Cloning: gene hisS, expression of HisRS active site fragments, HisRS1-HisRS4, as maltose-binding proteins fusion proteins in Escherichia coli strain BL21(DE3)pLysS
Purification: recombinant maltose-binding fusion HisRS active site fragments, HisRS1-HisRS4, from Escherichia coli strain BL21(DE3)pLysS by amylose affinity chromatography, fusion protein cleavage by TEV. The fusion protein does not affect urzyme activity
Names used: class II histidyl-tRNA synthetase; HisRS; HisRS-1; HisRS-2; Histidyl-tRNA synthetase

Yuan, J.; Gogakos, T.; Babina, A.M.; Soell, D.; Randau, L. Change of tRNA identity leads to a divergent orthogonal histidyl-tRNA synthetase/tRNAHis pair (2011), Nucleic Acids Res., 39, 2286-2293.
Organisms: Caulobacter vibrioides
Natural substrates and products: ATP + L-histidine + tRNAHis -> AMP + diphosphate + L-histidyl-tRNAHis; Caulobacter crescentus HisRS shows very low activity with Escherichia coli tRNAHis
Cofactors: ATP
Metals and ions: Mg2+ (required)
Inhibitors (-): KCl
KM: kinetics with diverse tRNAHIs variants, overview; 0.00325 mM for tRNAHis (wild-type Caulobacter crescentus tRNAHis, pH 7.5, 30°C)
kcat: 4 s-1 for tRNAHis (wild-type Caulobacter crescentus tRNAHis, pH 7.5, 30°C)
kcat/KM: 1231 mM-1 s-1 for tRNAHis (wild-type Caulobacter crescentus tRNAHis, pH 7.5, 30°C)
Function: evolution (a conserved tRNA recognition pattern change during evolution leading to a divergent orthogonal HisRS/tRNAHis pair); malfunction (mutations in the tRNAHis anticodon cause a drastic loss of in vitro histidylation, and mutations of bases A73 and U72 also reduce charging); physiological function (mature tRNAHis has at its 5'-terminus an extra guanylate, designated as G-1. This is the major recognition element for HisRS to permit acylation of tRNAHis with histidine. However, recombinant HisRS allows complete histidylation of a Caulobacter crescentus tRNAHis transcript lacking G-1, and addition of G-1 does not improve the aminoacylation, but increases Km. The major recognition elements in Caulobacter crescentus tRNAHis are the anticodon, the discriminator base and U72, which are recognized by the divergent, based on sequence similarity, Caulobacter crescentus HisRS, a divergent orthogonal HisRS/tRNAHis pair)
Subunits: x * 52300
Molecular weight: 52300 Da (x * 52300)
pH optimum: 7.5
Temperature optimum: 30 °C
Cloning: recombinant HisRS allows complete histidylation of a Caulobacter crescentus tRNAHis transcript lacking G-1, addition of G-1 does not improve the aminoacylation
Names used: HisRS; Histidyl-tRNA synthetase

Su, D.; Lieberman, A.; Lang, B.F.; Simonovic, M.; Soell, D.; Ling, J. An unusual tRNAThr derived from tRNAHis reassigns in yeast mitochondria the CUN codons to threonine (2011), Nucleic Acids Res., 39, 4866-4874.
Organisms: Saccharomyces cerevisiae
Natural substrates and products: ATP + L-histidine + tRNAHis -> AMP + diphosphate + L-histidyl-tRNAHis
Substrates and products: ATP + L-histidine + tRNAHis -> AMP + diphosphate + L-histidyl-tRNAHis (active with wild-type and mutant C73A and A37 insertion tRNAHis); addition of a first nucleotide to tRNAThr1 allows efficient histidylation by histidyl-tRNA synthetase. Loss of the first nucleotide of wild-type tRNAHis converts it to a substrate for threonyl-tRNA sythetase, EC 6.1.1.3
Cofactors: ATP
Metals and ions: Mg2+ (required)
KM: 0.00043 mM for tRNAHis (pH 7.2, 37°C, wild-type substrate)
kcat: 0.417 s-1 for tRNAHis (pH 7.2, 37°C, wild-type substrate)
kcat/KM: 1000 mM-1 s-1 for tRNAHis (pH 7.2, 37°C, wild-type substrate)
Function: evolution (phylogenetic analysis reveals that tRNAThr1 originated from tRNAHis)
Localisation: mitochondrion
pH optimum: 7.2 (assay at)
Temperature optimum: 37 °C (assay at)
Cloning: HTS1, phylogenetic analysis, expression in Escherichia coli strain BL21(DE3)
Names used: Histidyl-tRNA synthetase; HTS1

Pierce, S.B.; Chisholm, K.M.; Lynch, E.D.; Lee, M.K.; Walsh, T.; Opitz, J.M.; Li, W.; Klevit, R.E.; King, M.C. Mutations in mitochondrial histidyl tRNA synthetase HARS2 cause ovarian dysgenesis and sensorineural hearing loss of Perrault syndrome (2011), Proc. Natl. Acad. Sci. USA, 108, 6543-6548.
Organisms: Caenorhabditis elegans, Homo sapiens
Protein: Hars-1 is the single histidyl tRNA synthetase gene [Caenorhabditis elegans]
Function: malfunction (the loss of fertility caused by hars-1 RNAi is partially mediated by apoptosis. Complete loss of hars-1 using the hars-1(tm4074) null allele. Homozygous hars-1 (tm4074) animals arrest development as L2 larvae, as determined by overall body size and by extent of gonad development, overview) [Caenorhabditis elegans]; physiological function (hars-1 activity is required in Caenorhabditis elegans for fertility and proper germ cell development) [Caenorhabditis elegans]
Expression: down-regulated (hars-1 RNAi-dependent downregulation of hars-1 decreases brood size in both wild-type and ced-4(n1162) mutants, but less severely in ced-4(n1162) mutants) [Caenorhabditis elegans]
Localisation: mitochondrion [Homo sapiens, Caenorhabditis elegans]
Variants: L200V (naturally occuring mutations in HARS2 involved in the Perrault syndrome, the mutant shows reduced activity compared to wild-type enzyme) [Homo sapiens]; identification of a deletion mutant HARS2 DELTA200-211, probably involved in the Perrault syndrome, that is not stably expressed in mammalian mitochondria, its also shows no dimerization [Homo sapiens]; RNAi-dependent downregulation of hars-1, embryos from wild-type animals are laid onto bacteria expressing double-stranded RNA and the progeny are exposed to RNAi throughout development [Caenorhabditis elegans]; V368L (naturally occuring mutations in HARS2 involved in the Perrault syndrome, the mutant shows reduced activity compared to wild-type enzyme) [Homo sapiens]
Subunits: homodimer (HARS2 functions in vivo as a homodimer, HARS2 structure analysis, overview) [Homo sapiens]
Cloning: expression of C-terminally epitope-tagged wild-type and mutant HARS2 in 293T cells mitochondria [Homo sapiens]
Names used: HARS1 [Caenorhabditis elegans]; HARS2 [Homo sapiens]; histidyl tRNA synthetase [Homo sapiens, Caenorhabditis elegans]; mitochondrial histidyl tRNA synthetase [Homo sapiens, Caenorhabditis elegans]

van Dooren, S.H.; Raijmakers, R.; Pluk, H.; Lokate, A.M.; Koemans, T.S.; Spanjers, R.E.; Heck, A.J.; Boelens, W.C.; van Venrooij, W.J.; Pruijn, G.J. Oxidative stress-induced modifications of histidyl-tRNA synthetase affect its tRNA aminoacylation activity but not its immunoreactivity (2011), Biochem. Cell Biol., 89, 545-553.
Organisms: Homo sapiens
Natural substrates and products: ATP + L-histidine + tRNAHis -> AMP + diphosphate + L-histidyl-tRNAHis
Cofactors: ATP
Source tissue: JURKAT cell
Oxidation stability: the tRNA aminoacylation activity of the enzyme is increased upon oxidative modification by hydrogen peroxide
Names used: HisRS; Histidyl-tRNA synthetase; Jo-1

Fernandez, I.; Harlow, L.; Zang, Y.; Liu-Bryan, R.; Ridgway, W.M.; Clemens, P.R.; Ascherman, D.P. Functional redundancy of MyD88-dependent signaling pathways in a murine model of histidyl-transfer RNA synthetase-induced myositis (2013), J. Immunol., 191, 1865-1872.
Organisms: Homo sapiens
Natural substrates and products: ATP + L-histidine + tRNAHis -> AMP + diphosphate + L-histidyl-tRNAHis
Cofactors: ATP
Function: physiological function (the enzyme induces muscle inflammation in B6.TLR2 and B6.TLR4 knockout mice. The enzyme induces interleukin 8 production in toll-like-receptor-transfected HEK-293 cells)
Names used: histidyl-transfer RNA synthetase; Histidyl-tRNA synthetase; HRS; Jo-1

Nagatoyo, Y.; Iwaki, J.; Suzuki, S.; Kuno, A.; Hasegawa, T. Molecular recognition of histidine tRNA by histidyl-tRNA synthetase from hyperthermophilic archaeon, Aeropyrum pernix K1 (2005), Nucleic Acids Symp. Ser., 2005, 307-308.
Organisms: Aeropyrum pernix, Aeropyrum pernix DSM 11879
Protein: hisS (Q9YEB2) [Aeropyrum pernix, Aeropyrum pernix DSM 11879]
Substrates and products: ATP + L-histidine + tRNAHis -> AMP + diphosphate + L-histidyl-tRNAHis (the anticodon is not recognized by the histidyl-tRNA synthetase similar to that of Escherichia coli histidine tRNA recognition system. Discriminator base C73 is weekly recognized and an additional G residue is specifically recognized by the enzyme) [Aeropyrum pernix, Aeropyrum pernix DSM 11879]

Koh, C.Y.; Siddaramaiah, L.K.; Ranade, R.M.; Nguyen, J.; Jian, T.; Zhang, Z.; Gillespie, J.R.; Buckner, F.S.; Verlinde, C.L.; Fan, E.; Hol, W.G. A binding hotspot in Trypanosoma cruzi histidyl-tRNA synthetase revealed by fragment-based crystallographic cocktail screens (2015), Acta Crystallogr. Sect. D, 71, 1684-1698 .
Organisms: Trypanosoma cruzi
Protein: Q4DA54
Natural substrates and products: ATP + L-histidine + tRNAHis -> AMP + diphosphate + L-histidyl-tRNAHis
Cofactors: ATP
Inhibitors (-): (6-bromopyridin-2-yl)methanol; 2-aminoquinolin-8-ol; 2-bromo-N-(quinolin-3-yl)acetamide; N-(5-hydroxynaphthalen-2-yl)prop-2-enamide; N-(quinolin-3-yl)acetamide; N-(quinolin-3-yl)prop-2-enamide; quinolin-3-amine
IC50: 0.8 mM for 2-bromo-N-(quinolin-3-yl)acetamide (at pH 7.5 and 25°C); 0.85 mM for N-(quinolin-3-yl)prop-2-enamide (at pH 7.5 and 25°C); 1.65 mM for N-(5-hydroxynaphthalen-2-yl)prop-2-enamide (at pH 7.5 and 25°C); 2 mM for 2-aminoquinolin-8-ol (IC50 above 2.0 mM, at pH 7.5 and 25°C); 2 mM for (6-bromopyridin-2-yl)methanol (IC50 above 2.0 mM, at pH 7.5 and 25°C); 2 mM for N-(quinolin-3-yl)acetamide (IC50 above 2.0 mM, at pH 7.5 and 25°C); 2 mM for quinolin-3-amine (IC50 above 2.0 mM, at pH 7.5 and 25°C)
Localisation: cytosol
Crystal structure: hanging drop vapor diffusion method, using 0.2 M lithium sulfate or ammonium sulfate, 26% (w/v) PEG 3350, 0.1 M bis-Tris pH 5.5, 1 mM TCEP
Cloning: expressed in Escherichia coli BL21(DE3) cells
Purification: Ni-NTA column chromatography, Mono S cation-exchange column chromatography, and Superdex 200 gel filtration
Names used: HisRS; Histidyl-tRNA synthetase

Abbott, J.A.; Guth, E.; Kim, C.; Regan, C.; Siu, V.M.; Rupar, C.A.; Demeler, B.; Francklyn, C.S.; Robey-Bond, S.M. The Usher Syndrome Type IIIB histidyl-tRNA synthetase mutation confers temperature sensitivity (2017), Biochemistry, 56, 3619-3631 .
Organisms: Homo sapiens
Natural substrates and products: ATP + L-histidine + tRNAHis -> AMP + diphosphate + L-histidyl-tRNAHis
Cofactors: ATP
Variants: Y454S (the mutation is associated with childhood deafness, blindness, and episodic hallucinations during acute illness)
Names used: HARS; Histidyl-tRNA synthetase

Englert, M.; Vargas-Rodriguez, O.; Reynolds, N.M.; Wang, Y.S.; Soell, D.; Umehara, T. A genomically modified Escherichia coli strain carrying an orthogonal E. coli histidyl-tRNA synthetase tRNAHis pair (2017), Biochim. Biophys. Acta, 1861, 3009-3015 .
Organisms: Caulobacter vibrioides
Natural substrates and products: ATP + L-histidine + tRNAHis -> AMP + diphosphate + L-histidyl-tRNAHis
Substrates and products: ATP + 1-methyl-L-histidine + tRNAHis -> AMP + diphosphate + 1-methyl-L-histidyl-tRNAHis; ATP + 2-thio-L-histidine + tRNAHis -> AMP + diphosphate + 2-thio-L-histidyl-tRNAHis (low activity); ATP + 3-methyl-L-histidine + tRNAHis -> AMP + diphosphate + 3-methyl-L-histidyl-tRNAHis; ATP + D-histidine + tRNAHis -> AMP + diphosphate + D-histidyl-tRNAHis; ATP + L-histidine + tRNAHis -> AMP + diphosphate + L-histidyl-tRNAHis (best substrate); no activity with DL-alpha-methyl-histidine, benzyl-L-histidine, 3-[4-thiazolyl]-L-alanine, 2-[thiazolyl]-L-alanine, 1,2,4-triazole-alanine, 2-furyl-L-alanine, 3-cyclopentane-L-alanine, and [3-thienyl]-DL-alanine
Cofactors: ATP
Variants: E131A (inactive); Y264A (inactive)
Cloning: expressed in Escherichia coli MEOV1 cells
Names used: HisRS; Histidyl-tRNA synthetase

Koh, C.Y.; Wetzel, A.B.; de van der Schueren, W.J.; Hol, W.G. Comparison of histidine recognition in human and trypanosomatid histidyl-tRNA synthetases (2014), Biochimie, 106, 111-120 .
Organisms: Homo sapiens, Trypanosoma brucei, Trypanosoma brucei CL Brener
Protein: HARS1 (P12081) [Homo sapiens]; Q4DA54 [Trypanosoma brucei, Trypanosoma brucei CL Brener]
Natural substrates and products: ATP + L-histidine + tRNAHis -> AMP + diphosphate + L-histidyl-tRNAHis [Homo sapiens, Trypanosoma brucei, Trypanosoma brucei CL Brener]
Cofactors: ATP [Homo sapiens, Trypanosoma brucei]
Localisation: cytosol [Homo sapiens, Trypanosoma brucei]
Subunits: homodimer [Homo sapiens]
Crystal structure: vapor diffusion method, using 0.1 M Tris pH 8.5, 0.2 M MgCl2 and 25% (w/v) PEG 3350 [Homo sapiens]
Cloning: expressed in Escherichia coli BL21(DE3) cells [Homo sapiens]
Purification: Ni-NTA column chromatography, and Superdex 200 gel filtration [Homo sapiens]
Names used: HisRS [Homo sapiens, Trypanosoma brucei]; Histidyl-tRNA synthetase [Homo sapiens, Trypanosoma brucei]

Lee, Y.H.; Chang, C.P.; Cheng, Y.J.; Kuo, Y.Y.; Lin, Y.S.; Wang, C.C. Evolutionary gain of highly divergent tRNA specificities by two isoforms of human histidyl-tRNA synthetase (2017), Cell. Mol. Life Sci., 74, 2663-2677 .
Organisms: Bacillus subtilis, Homo sapiens, Saccharomyces cerevisiae
Natural substrates and products: ATP + L-histidine + tRNAHis -> AMP + diphosphate + L-histidyl-tRNAHis [Bacillus subtilis, Homo sapiens, Saccharomyces cerevisiae]
Substrates and products: the enzyme recognizes only tRNAHis with cytosine73 but not with adenine73 [Bacillus subtilis]; the enzyme recognizes tRNAHis with cytosine73 or adenine73 [Homo sapiens]; the enzyme recognizes tRNAHis with cytosine73 or adenine73 and a slight preference for adenine7 [Saccharomyces cerevisiae]
Cofactors: ATP [Bacillus subtilis, Homo sapiens, Saccharomyces cerevisiae]
Localisation: cytosol [Bacillus subtilis, Homo sapiens]; mitochondrion [Homo sapiens]
Purification: Ni-NTA column chromatography [Bacillus subtilis, Homo sapiens, Saccharomyces cerevisiae]
Names used: HisRS [Bacillus subtilis, Homo sapiens, Saccharomyces cerevisiae]; Histidyl-tRNA synthetase [Bacillus subtilis, Homo sapiens, Saccharomyces cerevisiae]

Abbott, J.A.; Meyer-Schuman, R.; Lupo, V.; Feely, S.; Mademan, I.; Oprescu, S.N.; Griffin, L.B.; Alberti, M.A.; Casasnovas, C.; Aharoni, S.; Basel-Vanagaite, L.; Zuechner, S.; De Jonghe, P.; Baets, J.; Shy, M.E.; Espinos, C.; Demeler, B.; Antonellis, A.; Francklyn, C. Substrate interaction defects in histidyl-tRNA synthetase linked to dominant axonal peripheral neuropathy (2018), Hum. Mutat., 39, 415-432 .
Organisms: Homo sapiens
Natural substrates and products: ATP + L-histidine + tRNAHis -> AMP + diphosphate + L-histidyl-tRNAHis
Cofactors: ATP
KM: 0.000199 mM for tRNAHis (mutant enzyme S365N, at pH 7.5 and 25°C); 0.00033 mM for tRNAHis (mutant enzyme Y330C, at pH 7.5 and 25°C); 0.000782 mM for tRNAHis (wild type enzyme, at pH 7.5 and 25°C); 0.000979 mM for tRNAHis (mutant enzyme V155G, at pH 7.5 and 25°C); 0.008 mM for L-histidine (wild type enzyme, at pH 7.5 and 25°C); 0.0108 mM for L-histidine (mutant enzyme S365N, at pH 7.5 and 25°C); 0.0442 mM for ATP (wild type enzyme, at pH 7.5 and 25°C); 0.2029 mM for L-histidine (mutant enzyme Y330C, at pH 7.5 and 25°C); 0.6872 mM for L-histidine (mutant enzyme V155G, at pH 7.5 and 25°C); 1.763 mM for ATP (mutant enzyme Y330C, at pH 7.5 and 25°C)
kcat: 0.3 s-1 for tRNAHis (mutant enzyme S365N, at pH 7.5 and 25°C); 0.39 s-1 for L-histidine (mutant enzyme S365N, at pH 7.5 and 25°C); 0.48 s-1 for ATP (mutant enzyme Y330C, at pH 7.5 and 25°C); 0.56 s-1 for tRNAHis (mutant enzyme Y330C, at pH 7.5 and 25°C); 0.74 s-1 for L-histidine (mutant enzyme Y330C, at pH 7.5 and 25°C); 2.08 s-1 for L-histidine (mutant enzyme V155G, at pH 7.5 and 25°C); 3.05 s-1 for tRNAHis (mutant enzyme V155G, at pH 7.5 and 25°C); 4.1 s-1 for L-histidine (wild type enzyme, at pH 7.5 and 25°C); 5.4 s-1 for tRNAHis (wild type enzyme, at pH 7.5 and 25°C); 5.8 s-1 for ATP (wild type enzyme, at pH 7.5 and 25°C)
kcat/KM: 0.15 mM-1 s-1 for ATP (mutant enzyme S365N, at pH 7.5 and 25°C); 0.272 mM-1 s-1 for ATP (mutant enzyme Y330C, at pH 7.5 and 25°C); 0.38 mM-1 s-1 for ATP (mutant enzyme V155G, at pH 7.5 and 25°C); 3 mM-1 s-1 for L-histidine (mutant enzyme V155G, at pH 7.5 and 25°C); 4 mM-1 s-1 for L-histidine (mutant enzyme Y330C, at pH 7.5 and 25°C); 40 mM-1 s-1 for L-histidine (mutant enzyme S365N, at pH 7.5 and 25°C); 130 mM-1 s-1 for ATP (wild type enzyme, at pH 7.5 and 25°C); 500 mM-1 s-1 for L-histidine (wild type enzyme, at pH 7.5 and 25°C); 1500 mM-1 s-1 for tRNAHis (mutant enzyme S365N, at pH 7.5 and 25°C); 1700 mM-1 s-1 for tRNAHis (mutant enzyme Y330C, at pH 7.5 and 25°C); 3100 mM-1 s-1 for tRNAHis (mutant enzyme V155G, at pH 7.5 and 25°C); 6900 mM-1 s-1 for tRNAHis (wild type enzyme, at pH 7.5 and 25°C)
Function: malfunction (mutations in histidyl-tRNA synthetase cause the dominant axonal peripheral neuropathy Charcot-Marie-Tooth disease type 2W)
Variants: D175E (the mutant with reduced aminoacylation activity is associated with Charcot-Marie-Tooth disease type 2W); D364Y (the mutant with reduced aminoacylation activity is associated with Charcot-Marie-Tooth disease type 2W); P134H (the mutant with reduced aminoacylation activity is associated with Charcot-Marie-Tooth disease type 2W); R137Q (the mutant with reduced aminoacylation activity is associated with Charcot-Marie-Tooth disease type 2W); S356N (the mutant with reduced aminoacylation activity is associated with Charcot-Marie-Tooth disease type 2W); T132I (the mutant with reduced aminoacylation activity is associated with Charcot-Marie-Tooth disease type 2W); V155G (the mutant with reduced aminoacylation activity is associated with Charcot-Marie-Tooth disease type 2W); Y330C (the mutant with reduced aminoacylation activity is associated with Charcot-Marie-Tooth disease type 2W)
Subunits: homodimer (2 * 118500, sedimentation velocity analysis)
Thermal stability: 51.7 °C (melting temperature)
Names used: HARS; Histidyl-tRNA synthetase

Zhou, J.J.; Wang, F.; Xu, Z.; Lo, W.S.; Lau, C.F.; Chiang, K.P.; Nangle, L.A.; Ashlock, M.A.; Mendlein, J.D.; Yang, X.L.; Zhang, M.; Schimmel, P. Secreted histidyl-tRNA synthetase splice variants elaborate major epitopes for autoantibodies in inflammatory myositis (2014), J. Biol. Chem., 289, 19269-19275 .
Organisms: Homo sapiens
Natural substrates and products: ATP + L-histidine + tRNAHis -> AMP + diphosphate + L-histidyl-tRNAHis
Cofactors: ATP
Localisation: cytoplasm
Source tissue: adipose tissue; bone marrow; colon; heart; kidney; leukocyte; liver; lung; pancreas; skeletal muscle; small intestine; spleen; thyroid gland
Subunits: x * 55000, SDS-PAGE
Cloning: expressed in Escherichia coli BL21(DE3) cells
Purification: Ni-NTA column chromatography and Superdex 200 gel filtration
Names used: HARS; HisRS; Histidyl-tRNA synthetase

Dutta, S.; Kundu, S.; Saha, A.; Nandi, N. Dynamics of the active site loops in catalyzing aminoacylation reaction in seryl and histidyl tRNA synthetases (2018), J. Biomol. Struct. Dyn., 36, 878-892 .
Organisms: Thermus thermophilus
Natural substrates and products: ATP + L-histidine + tRNAHis -> AMP + diphosphate + L-histidyl-tRNAHis
Cofactors: ATP
Metals and ions: Mg2+ (required in form of Mg-ATP)
Names used: HisRS; histidyl tRNA synthetase

Tian, Q.; Wang, C.; Liu, Y.; Xie, W. Structural basis for recognition of G-1-containing tRNA by histidyl-tRNA synthetase (2015), Nucleic Acids Res., 43, 2980-2990 .
Organisms: Thermus thermophilus
Protein: hisS (P62374)
Natural substrates and products: ATP + L-histidine + tRNAHis -> AMP + diphosphate + L-histidyl-tRNAHis
Cofactors: ATP
Variants: 325-328Del (the mutant shows about 20% of wild type activity); 328insTTET (the mutant shows about 80% of wild type activity); E114A (inactive); E388A (the mutant shows about 15% of wild type activity); E64A (inactive); G285A (inactive); G286A (the mutant shows about 2% of wild type activity); G72V (the mutant shows about 50% of wild type activity); G72V/G73V (the mutant shows about 15% of wild type activity); K209A (the mutant shows about 80% of wild type activity); K397Q (the mutant shows about 10% of wild type activity); Q404A (the mutant shows about 90% of wild type activity); R115A (the mutant shows about 20% of wild type activity); R120A (the mutant shows about 8% of wild type activity); R122A (the mutant shows about 15% of wild type activity); R122K (the mutant shows about 55% of wild type activity); R197A (the mutant shows about 50% of wild type activity); R7A (the mutant shows about 20% of wild type activity)
Crystal structure: enzyme complexed with tRNAHis, L-histidine, and AMPPNP, hanging drop vapor diffusion method, using 5% (w/v) PEG 4000 and 0.1 M NaOAc (pH4.5)
Cloning: expressed in Escherichia coli BL21(DE3) cells
Purification: Ni-NTA column chromatography and Superdex 200 gel filtration
Names used: HisRS; Histidyl-tRNA synthetase